Caption: Mechanism of ischemia-reperfusion injury. (A) In the ischemic state, hypoxia (oxygen deficiency) converts mitochondrial metabolism from aerobic to anaerobic, resulting in lower ATP generation. Anaerobic respiration also induces metabolic acidosis and leads to the activation ion-exchange channels. Altered electrolyte imbalance can cause cell swelling and impair enzymatic activity. Moreover, under hypoxia, the mitochondrial electron-transport chains (ETCs) are also disrupted. (B) In the reperfusion state, mitochondrial damage and cellular alternations caused by previous hypoxia can stimulate the production of reactive oxygen species (ROS) from multiple sources: the NADPH oxidase system, nitric oxide synthase system, xanthine oxidase system and mainly mitochondrial electron-transport chains. Such enhanced oxidative stress can target mitochondria ETC and cause further damage ETC, causing more ROS production. Oxidative stress can cause secondary cellular damage. Restoration of oxygen can induce the overactivation of pumps that are inhibited by ischemia-induced ATP deficiency, which rapidly triggers the influx of sodium ions and later calcium ions. Altering calcium homeostasis causes cellular damage, stimulates ROS production and induces cell death by triggering the opening of mPTP and activating apoptotic pathway.
Paper: Mitophagy in Cerebral Ischemia and Ischemia/Reperfusion Injury. Luoan Shen, et al. Front Aging Neurosci. 2021;13:687246. PMC8217453, F2
Pathway figure: Mitophagy in Cerebral Ischemia and Ischemia/Reperfusion Injury
